MNXR169094: reaction in the MetaNetX namespace

Reaction: cytidine(3782) in 28S rRNA + S-adenosyl-L-methionine = 5-methylcytidine(3782) in 28S rRNA + S-adenosyl-L-homocysteine
Not balanced or not checked.

The same reaction in each source database:
- Rhea 47784: cytidine(3782) in 28S rRNA + S-adenosyl-L-methionine = 5-methylcytidine(3782) in 28S rRNA + S-adenosyl-L-homocysteine + H(+)
